Reaction: 5-Dehydroepisterol + NADP(+) = ergosta-5,7,22,24(28)-tetraen-3beta-ol + NADPH
Not balanced or not checked.
Compounds:
- 5-Dehydroepisterol (MNXM1092870; biggM:dhepstrl)
- NADP(+) (MNXM5; chebi:58349), C21H25N7O17P3, charge -3, SMILES NC(=O)C1=CC=C[N+]([C@@H]2O[C@H](COP(=O)([O-])OP(=O)([O-])OC[C@H]3O[C@@H](N4C=NC5=C4N=CN=C5N)[C@H](OP(=O)([O-])[O-])[C@@H]3O)[C@@H](O)[C@H]2O)=C1
- ergosta-5,7,22,24(28)-tetraen-3beta-ol (MNXM1109; chebi:18249), C28H42O, charge 0, SMILES C=C(/C=C/[C@@H](C)[C@H]1CC[C@H]2C3=CC=C4C[C@@H](O)CC[C@]4(C)[C@H]3CC[C@]12C)C(C)C
- NADPH (MNXM738702; chebi:57783), C21H26N7O17P3, charge -4, SMILES NC(=O)C1=CN([C@@H]2O[C@H](COP(=O)([O-])OP(=O)([O-])OC[C@H]3O[C@@H](N4C=NC5=C4N=CN=C5N)[C@H](OP(=O)([O-])[O-])[C@@H]3O)[C@@H](O)[C@H]2O)C=CC1

The same reaction in each source database:
- BiGG: H+ + Nicotinamide adenine dinucleotide phosphate - reduced + Ergosta 5 7 22 24  28  tetraen 3beta ol C28H42O = Nicotinamide adenine dinucleotide phosphate + 5-Dehydroepisterol

Names: Dehydroepisterol desaturase (C-22 sterol desaturase)

Source identifiers: BiGG DHEPSTRLDS_c
MetaNetX MNXR155795
